Transcription factor: L3MBTL1 (L3MBTL histone methyl-lysine binding protein 1)
Species: Homo sapiens
Database: OmniPath curated transcription factor targets

Targets, with the resources that list them (2):
- RUNX1 (RUNX family transcription factor 1): CollecTRI, DoRothEA, ExTRI, NTNU.Curated, TRRUST; PMID 18474616
- MYC (MYC proto-oncogene, bHLH transcription factor): CollecTRI, DoRothEA, TRRUST; PMID 23543057
